Variant: TTN mutation
KEGG variant 7273v2, Homo sapiens
Type: Gain of function
Gene: TTN  titin isoform N2BA

## Variations
* mutations; OmimVar: 188840

## Networks
* Cytoskeleton in muscle cells (nt06539)

## Diseases
* Hypertrophic cardiomyopathy (H00292)

## References
* Kimura A. Molecular etiology and pathogenesis of hereditary cardiomyopathy. Circ J 72 Suppl A:A38-48 (2008) PMID:18772524
* Satoh M et al. Structural analysis of the titin gene in hypertrophic cardiomyopathy: identification of a novel disease gene. Biochem Biophys Res Commun 262:411-7 (1999) PMID:10462489
